RHEA:82571: 3,3'-diiodo-L-thyronine + iodide + A + H(+) = 3,3',5-triiodo-L-thyronine + AH2

Left side:
- 3,3'-diiodo-L-thyronine [3,3'-diiodo-L-thyronine zwitterion]: CHEBI:176514; formula C15H13I2NO4, charge 0; SMILES [NH3+][C@@H](Cc1ccc(Oc2ccc(O)c(I)c2)c(I)c1)C(=O)[O-]
- iodide: CHEBI:16382; formula I, charge -1; SMILES [I-]
- A [hydrogen acceptor]: CHEBI:13193; formula R, charge 0; SMILES *
- H(+) [hydron]: CHEBI:15378; formula H, charge 1; SMILES [H+]
Right side:
- 3,3',5-triiodo-L-thyronine [3,3',5-triiodo-L-thyronine zwitterion]: CHEBI:533015; formula C15H12I3NO4, charge 0; SMILES [NH3+][C@@H](Cc1cc(I)c(Oc2ccc(O)c(I)c2)c(I)c1)C(=O)[O-]
- AH2 [hydrogen donor]: CHEBI:17499; formula H2R, charge 0; SMILES [H]*[H]
Reaction SMILES (left to right): [NH3+][C@@H](CC1=CC=C(OC2=CC(I)=C(O)C=C2)C(I)=C1)C(=O)[O-].[I-].*.[H+]>>[NH3+][C@@H](CC1=CC(I)=C(OC2=CC(I)=C(O)C=C2)C(I)=C1)C(=O)[O-].[H]*[H]
Status: approved, chemically balanced.
Cross-references: MetaCyc RXN-10605

Enzymes curated in Swiss-Prot (20 proteins, 14 organisms):
- Aquarana catesbeiana (American bullfrog) (Rana catesbeiana): dio3, Thyroxine 5-deiodinase (P49898; physiological direction right-to-left; experimental; PMID:7664662)
- Gallus gallus (Chicken): DIO1, Type I iodothyronine deiodinase (O42411; physiological direction right-to-left; by similarity); DIO3, Thyroxine 5-deiodinase (O42412; physiological direction right-to-left; experimental; PMID:9389494)
- Homo sapiens (Human): DIO1, Type I iodothyronine deiodinase (P49895; physiological direction right-to-left; by similarity); DIO3, Thyroxine 5-deiodinase (P55073; physiological direction right-to-left; experimental; PMID:12586771, PMID:12746313, PMID:18339710, PMID:7593630)
- Mus musculus (Mouse): Dio1, Type I iodothyronine deiodinase (Q61153; physiological direction right-to-left; experimental; PMID:18821722); Dio3, Thyroxine 5-deiodinase (Q91ZI8; physiological direction right-to-left; by similarity)
- Rattus norvegicus (Rat): Dio1, Type I iodothyronine deiodinase (P24389; physiological direction right-to-left; experimental; PMID:8187873); Dio3, Thyroxine 5-deiodinase (P49897; physiological direction right-to-left; experimental; PMID:7622463)
- Sus scrofa (Pig): DIO3, Thyroxine 5-deiodinase (Q6QN11; physiological direction right-to-left; experimental; PMID:15192045); DIO1, Type I iodothyronine deiodinase (Q6QN13; physiological direction right-to-left; by similarity)
- Xenopus laevis (African clawed frog): dio3, Thyroxine 5-deiodinase (P49899; physiological direction right-to-left; experimental; PMID:8052658); dio1, Type I iodothyronine deiodinase (Q2QEI3; physiological direction right-to-left; experimental; PMID:16601143)
- Bos taurus (Bovine): DIO3, Thyroxine 5-deiodinase (Q5I3B1; physiological direction right-to-left; by similarity)
- Canis lupus familiaris (Dog) (Canis familiaris): DIO1, Type I iodothyronine deiodinase (P49894; physiological direction right-to-left; by similarity)
- Felis catus (Cat) (Felis silvestris catus): DIO1, Type I iodothyronine deiodinase (Q6V915; physiological direction right-to-left; by similarity)
- Oryctolagus cuniculus (Rabbit): DIO1, Type I iodothyronine deiodinase (A4GT88; physiological direction right-to-left; by similarity)
- Ovis aries (Sheep): DIO3, Thyroxine 5-deiodinase (Q6DN07; physiological direction right-to-left; by similarity)
- Sparus aurata (Gilthead sea bream): dio3, Thyroxine 5-deiodinase (A7YD35; physiological direction right-to-left; by similarity)
- Suncus murinus (Asian house shrew) (Musk shrew): DIO1, Type I iodothyronine deiodinase (Q95N00; physiological direction right-to-left; by similarity)

Literature: PMID:16131322, PMID:22825922, PMID:7350162, PMID:18821722
